Tyrosine-protein kinase SYK with Phosphate (Tyrosine-protein kinase SYK, SYK, UniProt P43405)

Organism: Homo sapiens
Cofactors: Phosphate
EC: 2.7.10.2

Function
Positive effector of BCR-stimulated responses. Couples the B-cell antigen receptor (BCR) to the mobilization of calcium ion either through a phosphoinositide 3-kinase-dependent pathway, when not phosphorylated on tyrosines of the linker region, or through a phospholipase C-gamma-dependent pathway, when phosphorylated on Tyr-348 and Tyr-352. Thus the differential phosphorylation of Syk can determine the pathway by which BCR is coupled to the regulation of intracellular calcium ion. Phosphorylates USP25 and regulates its intracellular levels

Regulation
Tyrosine-protein kinase Lyn activates (+) Tyrosine-protein kinase SYK with Phosphate
Tyrosine-protein kinase SYK with Phosphate activates (+) B-cell linker protein with Phosphate
Tyrosine-protein kinase SYK with Phosphate activates (+) Proto-oncogene vav with Phosphate
Tyrosine-protein kinase SYK with Phosphate activates (+) SHC-transforming protein 1 with phosphorylation
Tyrosine-protein kinase SYK with Phosphate activates (+) Tyrosine-protein kinase BTK with Phosphate
Tyrosine-protein kinase SYK with Phosphate activates (+) 1-phosphatidylinositol 4,5-bisphosphate phosphodiesterase gamma-1 with phosphate